Pathway: 5-methoxycarbonylmethyl-2-thiouridine-tRNA biosynthesis
Organism: Malassezia globosa (strain ATCC MYA-4612 / CBS 7966) (Dandruff-associated fungus)

Class: tRNA modification

Member: Cytoplasmic tRNA 2-thiolation protein 1, gene NCS6, UniProt A8PVM6, EC 2.7.7.-
  Location: Cytoplasm
  Function: Plays a central role in 2-thiolation of mcm(5)S(2)U at tRNA wobble positions of tRNA(Lys), tRNA(Glu) and tRNA(Gln). Directly binds tRNAs and probably acts by catalyzing adenylation of tRNAs, an intermediate required for 2-thiolation. It is unclear whether it acts as a sulfurtransferase that transfers sulfur from thiocarboxylated URM1 onto the uridine of tRNAs at wobble position. Prior mcm(5) tRNA modification by the elongator complex is required for 2-thiolation. May also be involved in protein urmylation.
  Evidence for the pathway: by sequence model
